96 reactions in ModelSEED biochemistry, ordered through shared intermediates.

1. UDP-glucose 4-epimerase (rxn00214): UDP-glucose <=> UDP-galactose. EC 5.1.3.2; dG'0 -0.7 +/- 0.0 kcal/mol (openTECR)
2. UDP-galactose:D-glucose 4-beta-D-galactosyltransferase (rxn00356): D-Glucose + UDP-galactose <=> UDP + H+ + LACT. EC 2.4.1.22; dG'0 0.0 +/- 0.6 kcal/mol (eQuilibrator)
3. Protein-N(pai)-phosphohistidine:sugar N(pai)-phosphotransferase (rxn06677): LACT + Protein N-pros-phosphohistidine <=> Lactose-6-phosphate + Protein histidine. EC 2.7.1.69
4. Lactose 6-phosphate 6-phosphogalactohydrolase (rxn02332): H2O + Lactose-6-phosphate <=> beta-D-Glucose + 6-Phospho-D-galactose. EC 3.2.1.85; dG'0 -2.5 +/- 0.8 kcal/mol (eQuilibrator)
5. D-Galactose 6-phosphate ketol-isomerase (rxn02318): 6-Phospho-D-galactose <=> D-Tagatose 6-phosphate. EC 5.3.1.26; dG'0 0.7 +/- 0.3 kcal/mol (openTECR)
6. ATP:D-tagatose-6-phosphate 1-phosphotransferase (rxn02314): ATP + D-Tagatose 6-phosphate <=> ADP + H+ + D-Tagatose 1,6-biphosphate. EC 2.7.1.11, 2.7.1.144, 2.7.1.56; dG'0 -4.7 +/- 0.7 kcal/mol (openTECR)
7. D-tagatose 1,6-bisphosphate D-glyceraldehyde-3-phosphate-lyase (glycerone-phosphate-forming) (rxn00787): D-Tagatose 1,6-biphosphate <=> Glycerone-phosphate + Glyceraldehyde3-phosphate. EC 4.1.2.40; dG'0 5.6 +/- 0.5 kcal/mol (openTECR)
8. 2-dehydro-3-deoxy-D-galactonate-6-phosphate D-glyceraldehyde-3-phosphate-lyase (pyruvate-forming) (rxn00783): 2-Dehydro-3-deoxy-D-galactonate 6-phosphate <=> Pyruvate + Glyceraldehyde3-phosphate. EC 4.1.2.21, 4.1.2.55; dG'0 3.3 +/- 0.0 kcal/mol (openTECR)
9. 2-dehydro-3-deoxy-D-galactonate D-glyceraldehyde-lyase (pyruvate-forming) (rxn40366): 2-Dehydro-3-deoxy-D-galactonate <=> Pyruvate + D-Glyceraldehyde. dG'0 4.4 +/- 0.0 kcal/mol (openTECR)
10. Galactosylglycerol galactohydrolase (rxn00819): H2O + Galactosylglycerol <=> Glycerol + Galactose. EC 3.2.1.22
11. ATP:D-galactose 1-phosphotransferase (rxn00808): ATP + Galactose <=> ADP + H+ + D-Galactose 1-phosphate. EC 2.7.1.6; dG'0 -1.9 +/- 0.0 kcal/mol (openTECR)
12. UTP:alpha-D-galactose-1-phosphate uridylyltransferase (rxn00355): UTP + H+ + D-Galactose 1-phosphate <=> PPi + UDP-galactose. EC 2.7.7.10; dG'0 0.7 +/- 0.4 kcal/mol (openTECR)
13. UDP-D-galactopyranose furanomutase (rxn00358): UDP-galactose <=> UDP-D-galacto-1,4-furanose. EC 5.4.99.9; dG'0 2.8 +/- 0.5 kcal/mol (eQuilibrator)
14. Epimelibiose galactohydrolase (rxn00977): H2O + Epimelibiose <=> Galactose + D-Mannose. EC 3.2.1.22; dG'0 -1.8 +/- 0.5 kcal/mol (openTECR)
15. D-Galactose:NAD+ 1-oxidoreductase (rxn00810): NAD + Galactose <=> NADH + H+ + D-Galactono-1,4-lactone. EC 1.1.1.48; dG'0 -3.7 +/- 1.2 kcal/mol (openTECR)
16. D-Galactono-1,4-lactone hydroxyacylhydrolase (rxn02174): H2O + D-Galactono-1,4-lactone => H+ + D-Galactonate. EC 3.1.1.25; dG'0 -5.4 +/- 0.6 kcal/mol (eQuilibrator)
17. D-Galactonate hydro-lyase (rxn02173): D-Galactonate => H2O + 2-Dehydro-3-deoxy-D-galactonate. EC 4.2.1.6; dG'0 -8.6 +/- 0.3 kcal/mol (eQuilibrator)
18. ATP:2-dehydro-3-deoxy-galactonokinase (rxn02429): ATP + 2-Dehydro-3-deoxy-D-galactonate <=> ADP + H+ + 2-Dehydro-3-deoxy-D-galactonate 6-phosphate. EC 2.7.1.178, 2.7.1.58; dG'0 -3.6 +/- 1.5 kcal/mol (dGPredictor)
19. Melibiitol galactohydrolase (rxn02093): H2O + Melibiitol <=> Galactose + Sorbitol. EC 3.2.1.22
20. D-Galactose:NADP+ 1-oxidoreductase (rxn00812): NADP + Galactose <=> NADPH + H+ + D-Galactono-1,5-lactone. EC 1.1.1.120, 1.1.1.359, 1.1.1.360, 1.1.1.48; dG'0 -0.4 +/- 0.7 kcal/mol (openTECR)
21. unnamed reaction (rxn40356): H2O + D-Galactono-1,5-lactone <=> H+ + D-Galactonate. dG'0 -4.3 +/- 0.6 kcal/mol (eQuilibrator)
22. UDP-galactose:galactan beta-1,4-D-galactosyltransferase (rxn05852): UDP => UDP-galactose. EC 2.4.1.-, 2.4.1.205; dG'0 -59.0 +/- 1.6 kcal/mol (dGPredictor)
23. UDP-galactose:myo-inositol 3-alpha-D-galactosyltransferase (rxn00888): UDP-galactose + L-Inositol <=> UDP + H+ + Galactinol. EC 2.4.1.123; dG'0 -1.3 +/- 0.7 kcal/mol (eQuilibrator)
24. 3-O-alpha-D-Galactosyl-1D-myo-inositol galactohydrolase (rxn00890): H2O + Galactinol <=> Galactose + L-Inositol. EC 3.2.1.22; dG'0 -1.3 +/- 0.6 kcal/mol (eQuilibrator)
25. D-Galactose:NADP+ 1-oxidoreductase (rxn00813): NADP + Galactose <=> NADPH + H+ + D-Galactono-1,4-lactone. EC 1.1.1.120, 1.1.1.48; dG'0 -2.6 +/- 0.4 kcal/mol (eQuilibrator)
26. D-Galactose:NAD+ 1-oxidoreductase (rxn15124): NAD + beta D-Galactose <=> NADH + H+ + D-Galactono-1,4-lactone. EC 1.1.1.48; dG'0 -3.7 +/- 1.2 kcal/mol (openTECR)
27. D-Galactose:NAD+ 1-oxidoreductase (rxn15125): NAD + alpha-D-Galactose <=> NADH + H+ + D-Galactono-1,4-lactone. EC 1.1.1.48; dG'0 -3.7 +/- 1.2 kcal/mol (openTECR)
28. D-Galactose:NADP+ 1-oxidoreductase (rxn15130): NADP + beta D-Galactose <=> NADPH + H+ + D-Galactono-1,4-lactone. EC 1.1.1.120; dG'0 -1.1 +/- 0.6 kcal/mol (eQuilibrator)
29. D-Galactose:NADP+ 1-oxidoreductase (rxn15131): NADP + alpha-D-Galactose <=> NADPH + H+ + D-Galactono-1,4-lactone. EC 1.1.1.120
30. Galactan galactohydrolase (rxn05929): H2O => Galactose. EC 3.2.1.145, 3.2.1.23, 3.2.1.M17, 3.2.1.M18; dG'0 -66.5 +/- 1.6 kcal/mol (dGPredictor)
31. D-Galactose:oxygen 6-oxidoreductase (rxn00814): H2O + O2 + Galactose => H2O2 + H+ + D-Galactonate. EC 1.1.3.9
32. Galactan galactohydrolase (rxn07000): H2O => alpha-D-Galactose. EC 3.2.1.22, 3.2.1.23
33. ATP:D-galactose 1-phosphotransferase (rxn15121): ATP + alpha-D-Galactose <=> ADP + H+ + D-Galactose 1-phosphate. EC 2.7.1.6; dG'0 -1.9 +/- 0.0 kcal/mol (openTECR)
34. UDP-glucose:alpha-D-galactose-1-phosphate uridylyltransferase (rxn00701): UDP-glucose + D-Galactose 1-phosphate <=> UDP-galactose + Glucose-1-phosphate. EC 2.7.7.12; dG'0 0.2 +/- 0.3 kcal/mol (openTECR)
35. UTP:alpha-D-glucose-1-phosphate uridylyltransferase (rxn00213): UTP + H+ + Glucose-1-phosphate <=> PPi + UDP-glucose. EC 2.7.7.9; dG'0 0.7 +/- 0.4 kcal/mol (openTECR)
36. Galactan galactohydrolase (rxn07043): H2O => beta D-Galactose. EC 3.2.1.145, 3.2.1.23
37. ATP:D-galactose 1-phosphotransferase (rxn15120): ATP + beta D-Galactose <=> ADP + H+ + D-Galactose 1-phosphate. EC 2.7.1.6; dG'0 -1.9 +/- 0.0 kcal/mol (openTECR)
38. Protein-N(pai)-phosphohistidine:N-Acetyl-D-galactosamine N(pai)-phosphotransferase (rxn11878): N-Acetyl-D-chondrosamine + Protein N-pros-phosphohistidine <=> N-Acetyl-D-galactosamine 6-phosphate + Protein histidine. EC 2.7.1.69
39. N-acetyl-D-galactosamine 6-phosphate amidohydrolase (rxn03504): H2O + N-Acetyl-D-galactosamine 6-phosphate <=> Acetate + D-Galactosamine 6-phosphate. EC 3.5.1.25; dG'0 -2.6 +/- 0.6 kcal/mol (eQuilibrator)
40. R08365 (rxn11877): H2O + D-Galactosamine 6-phosphate <=> NH3 + D-Tagatose 6-phosphate. EC 5.3.1.-; dG'0 1.2 +/- 0.0 kcal/mol (openTECR)
41. CTP:D-Tagatose 6-phosphate 1-phosphotransferase (rxn02315): CTP + D-Tagatose 6-phosphate <=> H+ + CDP + D-Tagatose 1,6-biphosphate. EC 2.7.1.11; dG'0 -4.8 +/- 1.6 kcal/mol (dGPredictor)
42. UTP:D-Tagatose 6-phosphate 1-phosphotransferase (rxn02316): UTP + D-Tagatose 6-phosphate <=> UDP + H+ + D-Tagatose 1,6-biphosphate. EC 2.7.1.11; dG'0 -4.8 +/- 1.6 kcal/mol (dGPredictor)
43. ITP:D-Tagatose 6-phosphate 1-phosphotransferase (rxn02317): ITP + D-Tagatose 6-phosphate <=> H+ + IDP + D-Tagatose 1,6-biphosphate. EC 2.7.1.11; dG'0 -4.8 +/- 1.6 kcal/mol (dGPredictor)
44. Protein-N(pai)-phosphohistidine:D-Galactosamine N(pai)-phosphotransferase (rxn11879): D-Chondrosamine + Protein N-pros-phosphohistidine <=> D-Galactosamine 6-phosphate + Protein histidine. EC 2.7.1.69
45. Galactosylglycerol galactohydrolase (rxn15142): H2O + Galactosylglycerol <=> Glycerol + beta D-Galactose. EC 3.2.1.22; dG'0 -2.6 +/- 0.6 kcal/mol (eQuilibrator)
46. galactitol:NAD+ 1-oxidoreductase (rxn15122): NADH + H+ + beta D-Galactose <=> NAD + Dulcose. EC 1.1.1.21; dG'0 -4.9 +/- 0.5 kcal/mol (eQuilibrator)
47. Galactitol:NAD+ 2-oxidoreductase (rxn02095): NAD + Dulcose <=> NADH + H+ + D-Tagatose. EC 1.1.1.16; dG'0 2.6 +/- 0.0 kcal/mol (openTECR)
48. ATP:D-tagatose 6-phosphotransferase (rxn02094): ATP + D-Tagatose <=> ADP + H+ + D-Tagatose 6-phosphate. EC 2.7.1.101; dG'0 -1.2 +/- 0.5 kcal/mol (eQuilibrator)
49. Galactitol-1-phosphate:NAD oxidoreductase (rxn03856): NAD + Galactitol 1-phosphate <=> NADH + H+ + D-Tagatose 6-phosphate. EC 1.1.1.-, 1.1.1.251; dG'0 0.1 +/- 1.7 kcal/mol (openTECR)
50. Galactosylglycerol galactohydrolase (rxn15143): H2O + Galactosylglycerol <=> Glycerol + alpha-D-Galactose. EC 3.2.1.22
51. galactitol:NAD+ 1-oxidoreductase (rxn15123): NADH + H+ + alpha-D-Galactose <=> NAD + Dulcose. EC 1.1.1.21
52. Protein-N(pai)-phosphohistidine:sugar N(pai)-phosphotransferase (rxn06934): Dulcose + Protein N-pros-phosphohistidine <=> Galactitol 1-phosphate + Protein histidine. EC 2.7.1.69
53. Epimelibiose galactohydrolase (rxn15179): H2O + Epimelibiose <=> alpha-D-Galactose + alpha-D-Mannose. EC 3.2.1.22; dG'0 -1.8 +/- 0.5 kcal/mol (openTECR)
54. galactitol:NADP+ 1-oxidoreductase (rxn15127): NADPH + H+ + alpha-D-Galactose <=> NADP + Dulcose. EC 1.1.1.21
55. galactitol:NAD+ 1-oxidoreductase (rxn11551): NADH + H+ + Galactose <=> NAD + Dulcose. EC 1.1.1.21; dG'0 -6.4 +/- 0.7 kcal/mol (eQuilibrator)
56. galactitol:NADP+ 1-oxidoreductase (rxn11552): NADPH + H+ + Galactose <=> NADP + Dulcose. EC 1.1.1.21; dG'0 -6.4 +/- 0.7 kcal/mol (eQuilibrator)
57. galactitol:NADP+ 1-oxidoreductase (rxn15126): NADPH + H+ + beta D-Galactose <=> NADP + Dulcose. EC 1.1.1.21; dG'0 -4.9 +/- 0.5 kcal/mol (eQuilibrator)
58. Melibiitol galactohydrolase (rxn15379): H2O + Melibiitol <=> Sorbitol + beta D-Galactose. EC 3.2.1.22; dG'0 -1.0 +/- 0.5 kcal/mol (eQuilibrator)
59. D-Galactose:NADP+ 1-oxidoreductase (rxn15128): NADP + beta D-Galactose <=> NADPH + H+ + D-Galactono-1,5-lactone. EC 1.1.1.120; dG'0 -0.4 +/- 0.7 kcal/mol (openTECR)
60. D-Galactose:NAD+ 1-oxidoreductase (rxn12185): NAD + Galactose <=> NADH + H+ + D-Galactono-1,5-lactone. EC 1.1.1.121, 1.1.1.48; dG'0 -1.1 +/- 0.7 kcal/mol (openTECR)
61. D-Galactose:NADP+ 1-oxidoreductase (rxn15129): NADP + alpha-D-Galactose <=> NADPH + H+ + D-Galactono-1,5-lactone. EC 1.1.1.120; dG'0 -0.4 +/- 0.7 kcal/mol (openTECR)
62. D-Galactose:NAD+ 1-oxidoreductase (rxn15742): NAD + beta D-Galactose <=> NADH + H+ + D-Galactono-1,5-lactone. EC 1.1.1.121; dG'0 -1.1 +/- 0.7 kcal/mol (openTECR)
63. D-Galactose:NAD+ 1-oxidoreductase (rxn15743): NAD + alpha-D-Galactose <=> NADH + H+ + D-Galactono-1,5-lactone. EC 1.1.1.121; dG'0 -1.1 +/- 0.7 kcal/mol (openTECR)
64. Melibiitol galactohydrolase (rxn15380): H2O + Melibiitol <=> Sorbitol + alpha-D-Galactose. EC 3.2.1.22
65. D-Galactose:oxygen 6-oxidoreductase (rxn15133): H2O + O2 + alpha-D-Galactose => H2O2 + H+ + D-Galactonate. EC 1.1.3.9
66. Protein-N(pai)-phosphohistidine:N-Acetyl-D-galactosamine N(pai)-phosphotransferase (rxn15728): N-Acetyl-beta-D-galactosamine + Protein N-pros-phosphohistidine <=> N-Acetyl-D-galactosamine 6-phosphate + Protein histidine. EC 2.7.1.69
67. sucrose glucohydrolase (rxn00575): H2O + Sucrose => D-Glucose + D-Fructose. EC 3.2.1.10, 3.2.1.20, 3.2.1.48; dG'0 -6.6 +/- 1.6 kcal/mol (dGPredictor)
68. alpha-D-Glucose 1-phosphate 1,6-phosphomutase (rxn00704): Glucose-1-phosphate <=> D-glucose-6-phosphate. EC 5.4.2.2, 5.4.2.5; dG'0 -1.7 +/- 0.6 kcal/mol (openTECR)
69. melibiose galactohydrolase (rxn00817): H2O + Melibiose => D-Glucose + Galactose. EC 3.2.1.22; dG'0 -2.5 +/- 0.3 kcal/mol (openTECR)
70. D-galactose 1-epimerase (rxn40368): Galactose <=> alpha-D-Galactose. dG'0 -0.5 +/- 0.0 kcal/mol (openTECR)
71. Raffinose galactohydrolase (rxn15141): H2O + Melitose <=> Sucrose + alpha-D-Galactose. EC 3.2.1.-, 3.2.1.22
72. 1-alpha-D-Galactosyl-myo-inositol:sucrose 6-alpha-D-galactosyltransferase (rxn01738): Sucrose + Galactinol <=> L-Inositol + Melitose. EC 2.4.1.82; dG'0 -0.8 +/- 1.8 kcal/mol (dGPredictor)
73. Raffinose galactohydrolase (rxn00818): H2O + Melitose <=> Sucrose + Galactose. EC 3.2.1.22; dG'0 -2.2 +/- 1.5 kcal/mol (dGPredictor)
74. sucrose glucohydrolase (rxn15067): H2O + Sucrose => D-Fructose + beta-D-Glucose. EC 3.2.1.10, 3.2.1.20; dG'0 -5.6 +/- 0.4 kcal/mol (eQuilibrator)
75. UDP-galactose:D-glucose 4-beta-D-galactosyltransferase (rxn15047): UDP-galactose + beta-D-Glucose <=> UDP + H+ + beta-Lactose. EC 2.4.1.22; dG'0 -0.9 +/- 0.6 kcal/mol (eQuilibrator)
76. Protein-N(pai)-phosphohistidine:sugar N(pai)-phosphotransferase (rxn15459): beta-Lactose + Protein N-pros-phosphohistidine <=> Lactose-6-phosphate + Protein histidine. EC 2.7.1.69
77. Raffinose fructohydrolase (rxn01737): H2O + Melitose => D-Fructose + Melibiose. EC 3.2.1.26; dG'0 -6.6 +/- 1.6 kcal/mol (dGPredictor)
78. melibiose galactohydrolase (rxn15139): H2O + Melibiose <=> alpha-D-Galactose + alpha-D-Glucose. EC 3.2.1.22; dG'0 -1.8 +/- 0.5 kcal/mol (openTECR)
79. UDP-galactose:D-glucose 4-beta-D-galactosyltransferase (rxn15048): UDP-galactose + alpha-D-Glucose <=> UDP + H+ + beta-Lactose. EC 2.4.1.22; dG'0 -0.9 +/- 0.6 kcal/mol (eQuilibrator)
80. Lactose galactohydrolase (rxn35560): H2O + beta-Lactose <=> beta D-Galactose + alpha-D-Glucose. EC 3.2.1.108; dG'0 -2.4 +/- 0.6 kcal/mol (openTECR)
81. D-Galactose:oxygen 6-oxidoreductase (rxn15132): H2O + O2 + beta D-Galactose => H2O2 + H+ + D-Galactonate. EC 1.1.3.9
82. 1-alpha-D-Galactosyl-myo-inositol:raffinose galactosyltransferase (rxn02451): Melitose + Galactinol <=> L-Inositol + Stachyose. EC 2.4.1.67; dG'0 -0.8 +/- 0.0 kcal/mol (openTECR)
83. R03634 (rxn02596): H2O + Stachyose <=> Galactose + Melitose. EC 3.2.1.22; dG'0 -2.2 +/- 1.5 kcal/mol (dGPredictor)
84. Raffinose galactohydrolase (rxn15140): H2O + Melitose <=> Sucrose + beta D-Galactose. EC 3.2.1.22
85. sucrose glucohydrolase (rxn15068): H2O + Sucrose => D-Fructose + alpha-D-Glucose. EC 3.2.1.10, 3.2.1.20, 3.2.1.26; dG'0 -5.6 +/- 0.4 kcal/mol (eQuilibrator)
86. ATP:alpha-D-glucose 6-phosphotransferase (rxn15249): ATP + alpha-D-Glucose <=> ADP + H+ + alpha-D-Glucose 6-phosphate. EC 2.7.1.1, 2.7.1.2; dG'0 -3.3 +/- 0.3 kcal/mol (openTECR)
87. alpha-D-Glucose 6-phosphate phosphohydrolase (rxn15250): H2O + alpha-D-Glucose 6-phosphate => Phosphate + alpha-D-Glucose. EC 3.1.3.9; dG'0 -2.7 +/- 0.3 kcal/mol (openTECR)
88. Lactose galactohydrolase (rxn15230): H2O + LACT <=> Galactose + alpha-D-Glucose. EC 3.2.1.108, 3.2.1.23; dG'0 -2.4 +/- 0.6 kcal/mol (openTECR)
89. R05549 (rxn03838): H2O + Manninotriose <=> Galactose + Melibiose. EC 3.2.1.22
90. R06096 (rxn15541): H2O + Manninotriose <=> alpha-D-Galactose + Melibiose. EC 3.2.1.22
91. R06093 (rxn15153): H2O + Galactinol <=> L-Inositol + alpha-D-Galactose. EC 3.2.1.22
92. R06093 (rxn15152): H2O + Galactinol <=> L-Inositol + beta D-Galactose. EC 3.2.1.22; dG'0 -2.7 +/- 0.5 kcal/mol (eQuilibrator)
93. R06152 (rxn15417): H2O + Stachyose <=> Melitose + beta D-Galactose. EC 3.2.1.22; dG'0 -1.9 +/- 0.5 kcal/mol (eQuilibrator)
94. R06152 (rxn15418): H2O + Stachyose <=> Melitose + alpha-D-Galactose. EC 3.2.1.22
95. Stachyose fructohydrolase (rxn02597): H2O + Stachyose => D-Fructose + Manninotriose. EC 3.2.1.26; dG'0 -6.3 +/- 0.6 kcal/mol (eQuilibrator)
96. phosphoglucose mutase (rxn20583): Glucose-1-phosphate <=> alpha-D-Glucose 6-phosphate. EC 5.4.2.2; dG'0 -1.7 +/- 0.6 kcal/mol (openTECR)

Name of this KEGG pathway: Galactose metabolism